Trichloroacetonitrile
KEGG compound C19535
Also called: 2,2,2-Trichloro-acetonitrile

[Properties]
Formula: C2Cl3N
Exact mass: 142.9096
Mol weight: 144.38

[Cross-references]
CAS: 545-06-2
PubChem: 124490207
ChEBI: 82541
